Curated chemical-gene interactions, Comparative Toxicogenomics Database
Organism: Homo sapiens

Effects on cell and tissue processes:
- the compound inhibits the reaction [pyrene results in increased calcium ion import], in Microvessels, Endothelial Cells, Cell Line, Intracellular Space (PMID 30248327)

Compound: 4-methyl-4'-(3,5-bis(trifluoromethyl)-1H-pyrazol-1-yl)-1,2,3-thiadiazole-5-carboxanilide (MeSH C476308)
